Tetradecanoylphorbol Acetate (part 10 of 18)
Homo sapiens, Comparative Toxicogenomics Database, MeSH D013755

- [epigallocatechin gallate co-treated with gallocatechol co-treated with epicatechin gallate co-treated with Catechin analog] inhibits the reaction [Tetradecanoylphorbol Acetate results in increased expression of MPO protein] (PMID 26187476)
- epigallocatechin gallate inhibits the reaction [Tetradecanoylphorbol Acetate results in increased expression of MPO protein] (PMID 26187476)
- gallocatechol inhibits the reaction [Tetradecanoylphorbol Acetate results in increased expression of MPO protein] (PMID 26187476)
- GSK484 inhibits the reaction [[Tetradecanoylphorbol Acetate co-treated with Dimethyl Sulfoxide] results in increased activity of MPO protein] (PMID 38341106)
- Irinotecan promotes the reaction [[Tetradecanoylphorbol Acetate co-treated with Dimethyl Sulfoxide] results in increased activity of MPO protein] (PMID 38341106)
- manganese chloride promotes the reaction [Tetradecanoylphorbol Acetate results in increased activity of MPO protein] (PMID 22906169)
- phenethyl isothiocyanate inhibits the reaction [[Tetradecanoylphorbol Acetate co-treated with Dimethyl Sulfoxide] results in increased activity of MPO protein] (PMID 38341106)
- Potassium Cyanide inhibits the reaction [Tetradecanoylphorbol Acetate results in increased activity of MPO protein] (PMID 3030588)
- [Tetradecanoylphorbol Acetate co-treated with Dimethyl Sulfoxide] results in increased activity of MPO protein (PMID 38341106)
- Tetradecanoylphorbol Acetate promotes the reaction [Dimethyl Sulfoxide results in increased expression of MPO mRNA] (PMID 38341106)
- Tetradecanoylphorbol Acetate promotes the reaction [MPO protein results in increased oxidation of 1,2-diaminobenzene] (PMID 3030588)
- fulvic acid inhibits the reaction [[Tetradecanoylphorbol Acetate co-treated with Calcimycin] results in increased expression of MS4A2 mRNA] (PMID 21331654)
- [Tetradecanoylphorbol Acetate co-treated with Calcimycin] results in increased expression of MS4A2 mRNA (PMID 21331654)
- [Zinc co-treated with Tetradecanoylphorbol Acetate] affects the expression of MSLN mRNA (PMID 16979875)
- 1,3-dimethylthiourea inhibits the reaction [Tetradecanoylphorbol Acetate results in increased expression of MSR1 mRNA] (PMID 9614211)
- acetovanillone inhibits the reaction [Tetradecanoylphorbol Acetate results in increased expression of MSR1 mRNA] (PMID 9614211)
- Arsenic Trioxide inhibits the reaction [Tetradecanoylphorbol Acetate results in increased expression of MSR1 mRNA] (PMID 21315065)
- bisdemethoxycurcumin inhibits the reaction [Tetradecanoylphorbol Acetate results in increased expression of MSR1 mRNA] (PMID 23386263)
- Curcumin inhibits the reaction [Tetradecanoylphorbol Acetate results in increased expression of MSR1 mRNA] (PMID 23386263)
- Cycloheximide inhibits the reaction [Tetradecanoylphorbol Acetate results in increased expression of MSR1 mRNA] (PMID 9614211)
- Deferoxamine inhibits the reaction [Tetradecanoylphorbol Acetate results in increased expression of MSR1 mRNA] (PMID 9614211)
- demethoxycurcumin inhibits the reaction [Tetradecanoylphorbol Acetate results in increased expression of MSR1 mRNA] (PMID 23386263)
- Rotenone inhibits the reaction [Tetradecanoylphorbol Acetate results in increased expression of MSR1 mRNA] (PMID 9614211)
- Sodium Benzoate inhibits the reaction [Tetradecanoylphorbol Acetate results in increased expression of MSR1 mRNA] (PMID 9614211)
- Sodium Benzoate inhibits the reaction [Tetradecanoylphorbol Acetate results in increased expression of MSR1 mRNA alternative form] (PMID 9614211)
- tamibarotene inhibits the reaction [Tetradecanoylphorbol Acetate results in increased expression of MSR1 mRNA] (PMID 16484594)
- TEMPO inhibits the reaction [Tetradecanoylphorbol Acetate results in increased expression of MSR1 mRNA] (PMID 9614211)
- TEMPO inhibits the reaction [Tetradecanoylphorbol Acetate results in increased expression of MSR1 mRNA alternative form] (PMID 9614211)
- Thioctic Acid inhibits the reaction [Arsenic Trioxide inhibits the reaction [Tetradecanoylphorbol Acetate results in increased expression of MSR1 mRNA]] (PMID 21315065)
- [Zinc Oxide analog co-treated with Tetradecanoylphorbol Acetate] results in increased expression of MSR1 protein (PMID 24746987)
- [indirubin-3'-monoxime co-treated with Tetradecanoylphorbol Acetate] results in decreased expression of MT2A mRNA (PMID 18958680)
- [Zinc co-treated with Tetradecanoylphorbol Acetate] affects the expression of MUC1 mRNA (PMID 16979875)
- 2''-O-acetyl-polygalacin D2 inhibits the reaction [Tetradecanoylphorbol Acetate results in increased expression of MUC5AC mRNA] (PMID 25590691)
- deapi-platycodin D inhibits the reaction [Tetradecanoylphorbol Acetate results in increased expression of MUC5AC protein] (PMID 24290472)
- deapi-platycodin D promotes the reaction [Tetradecanoylphorbol Acetate results in increased secretion of MUC5AC protein] (PMID 24290472)
- platycodin D3 inhibits the reaction [Tetradecanoylphorbol Acetate results in increased expression of MUC5AC mRNA] (PMID 25590691)
- platycodin D inhibits the reaction [Tetradecanoylphorbol Acetate results in increased expression of MUC5AC mRNA] (PMID 25590691)
- platyconic acid inhibits the reaction [Tetradecanoylphorbol Acetate results in increased expression of MUC5AC mRNA] (PMID 25590691)
- [bathocuproine sulfonate co-treated with pyrrolidine dithiocarbamic acid] inhibits the reaction [[Tetradecanoylphorbol Acetate co-treated with Ionomycin] results in increased expression of MYC mRNA] (PMID 15477007)
- catechol inhibits the reaction [Tetradecanoylphorbol Acetate results in increased expression of MYC protein] (PMID 12749906)
- Glucose affects the reaction [Tetradecanoylphorbol Acetate results in increased expression of MYC mRNA] (PMID 2558650)
- hydroquinone inhibits the reaction [Tetradecanoylphorbol Acetate results in increased expression of MYC protein] (PMID 12749906)
- pyrrolidine dithiocarbamic acid inhibits the reaction [[Tetradecanoylphorbol Acetate co-treated with Ionomycin] results in increased expression of MYC mRNA] (PMID 15477007)
- [Tetradecanoylphorbol Acetate co-treated with Ionomycin] results in increased expression of MYC mRNA (PMID 15477007)
- Tetradecanoylphorbol Acetate promotes the reaction [Mitoxantrone results in decreased expression of MYC mRNA] (PMID 8219202)
- [Zinc co-treated with Tetradecanoylphorbol Acetate] affects the expression of MZF1 mRNA (PMID 16979875)
- [bathocuproine sulfonate co-treated with pyrrolidine dithiocarbamic acid] inhibits the reaction [[Tetradecanoylphorbol Acetate co-treated with Ionomycin] results in decreased expression of NAA80 mRNA] (PMID 15477007)
- [Tetradecanoylphorbol Acetate co-treated with Ionomycin] results in decreased expression of NAA80 mRNA (PMID 15477007)
- [Zinc co-treated with Tetradecanoylphorbol Acetate] affects the expression of NAP1L3 mRNA (PMID 16979875)
- 2-(2-amino-3-methoxyphenyl)-4H-1-benzopyran-4-one inhibits the reaction [Tetradecanoylphorbol Acetate affects the localization of NCAM1 protein] (PMID 20883105)
- Acrolein inhibits the reaction [Tetradecanoylphorbol Acetate affects the localization of NCF1 protein] (PMID 11246141)
- Bezafibrate inhibits the reaction [Tetradecanoylphorbol Acetate results in increased expression of NCF1 protein] (PMID 11172467)
- bisindolylmaleimide I inhibits the reaction [Tetradecanoylphorbol Acetate affects the localization of NCF1 protein] (PMID 25980585)
- Dexamethasone inhibits the reaction [Tetradecanoylphorbol Acetate results in increased expression of NCF1 mRNA] (PMID 9794432)
- ML 7 inhibits the reaction [Tetradecanoylphorbol Acetate affects the localization of NCF1 protein] (PMID 7575484)
- ML 7 inhibits the reaction [Tetradecanoylphorbol Acetate results in increased phosphorylation of NCF1 protein] (PMID 7575484)
- Troglitazone inhibits the reaction [Tetradecanoylphorbol Acetate results in increased expression of NCF1 protein] (PMID 11172467)
- Acrolein inhibits the reaction [Tetradecanoylphorbol Acetate affects the localization of NCF2 protein] (PMID 11246141)
- NCF2 protein affects the reaction [Tetradecanoylphorbol Acetate results in increased expression of SOD2 protein] (PMID 21705328)
- [bathocuproine sulfonate co-treated with pyrrolidine dithiocarbamic acid] inhibits the reaction [[Tetradecanoylphorbol Acetate co-treated with Ionomycin] results in increased expression of NELL1 mRNA] (PMID 15477007)
- [Tetradecanoylphorbol Acetate co-treated with Ionomycin] results in increased expression of NELL1 mRNA (PMID 15477007)
- NFATC1 protein promotes the reaction [[Tetradecanoylphorbol Acetate co-treated with Calcimycin] results in increased expression of TNFSF10 protein] (PMID 21603612)
- [Tetradecanoylphorbol Acetate co-treated with Calcimycin] affects the localization of NFATC1 protein (PMID 24244623)
- [Tetradecanoylphorbol Acetate co-treated with Calcimycin] inhibits the reaction [Cyclosporine results in decreased expression of NFATC1 protein] (PMID 24244623)
- [Tetradecanoylphorbol Acetate co-treated with Calcimycin] results in increased expression of NFATC1 protein (PMID 24244623)
- Acetic Acid inhibits the reaction [[Ionomycin co-treated with Tetradecanoylphorbol Acetate] results in increased activity of NFATC2 protein] (PMID 17615583)
- [Ionomycin co-treated with Tetradecanoylphorbol Acetate] affects the localization of NFATC2 protein (PMID 17615583)
- [Ionomycin co-treated with Tetradecanoylphorbol Acetate] results in increased activity of NFATC2 protein (PMID 17615583)
- NFATC2 protein promotes the reaction [[Tetradecanoylphorbol Acetate co-treated with Calcimycin] results in increased expression of TNFSF10 protein] (PMID 21603612)
- Oils, Volatile inhibits the reaction [[Tetradecanoylphorbol Acetate co-treated with Calcimycin] results in decreased phosphorylation of NFATC2 protein] (PMID 23941771)
- Plant Oils inhibits the reaction [[Tetradecanoylphorbol Acetate co-treated with Calcimycin] results in decreased phosphorylation of NFATC2 protein] (PMID 23941771)
- Sodium Acetate inhibits the reaction [[Ionomycin co-treated with Tetradecanoylphorbol Acetate] affects the localization of NFATC2 protein] (PMID 17615583)
- Sodium Acetate inhibits the reaction [[Ionomycin co-treated with Tetradecanoylphorbol Acetate] results in increased activity of NFATC2 protein] (PMID 17615583)
- [Tetradecanoylphorbol Acetate co-treated with Calcimycin] results in decreased phosphorylation of NFATC2 protein (PMID 23941771)
- NFATC3 protein promotes the reaction [[Tetradecanoylphorbol Acetate co-treated with Calcimycin] results in increased expression of TNFSF10 protein] (PMID 21603612)
- NFATC4 protein promotes the reaction [[Tetradecanoylphorbol Acetate co-treated with Calcimycin] results in increased expression of TNFSF10 protein] (PMID 21603612)
- Arsenicals promotes the reaction [Tetradecanoylphorbol Acetate results in increased expression of and affects the localization of NFE2L2 protein] (PMID 24632381)
- Dactinomycin inhibits the reaction [Tetradecanoylphorbol Acetate results in increased expression of NFE2L2 mRNA] (PMID 24632381)
- [Ionomycin co-treated with Tetradecanoylphorbol Acetate] results in increased expression of NFE2L2 protein (PMID 24632381)
- Tetradecanoylphorbol Acetate results in increased expression of and affects the localization of NFE2L2 protein (PMID 24632381)
- [Zinc co-treated with Tetradecanoylphorbol Acetate] affects the expression of NFIB mRNA (PMID 16979875)
- 1'-acetoxychavicol acetate inhibits the reaction [Tetradecanoylphorbol Acetate results in increased activity of NFKB1 protein] (PMID 15905586)
- Anethole Trithione inhibits the reaction [Tetradecanoylphorbol Acetate results in increased activity of [NFKB1 protein binds to RELA protein]] (PMID 8573121)
- benzyloxycarbonylleucyl-leucyl-leucine aldehyde inhibits the reaction [Tetradecanoylphorbol Acetate results in increased activity of [NFKB1 protein binds to RELA protein]] (PMID 14527959)
- bisindolylmaleimide I inhibits the reaction [Tetradecanoylphorbol Acetate results in increased activity of [NFKB1 protein binds to RELA protein]] (PMID 14527959)
- evodiamine inhibits the reaction [Tetradecanoylphorbol Acetate results in increased activity of NFKB1 protein] (PMID 15710601)
- Fenretinide inhibits the reaction [Tetradecanoylphorbol Acetate results in increased activity of NFKB1 protein] (PMID 16230421)
- Gliotoxin inhibits the reaction [Tetradecanoylphorbol Acetate results in increased activity of [NFKB1 protein binds to RELA protein]] (PMID 14527959)
- Glucosamine inhibits the reaction [Tetradecanoylphorbol Acetate results in increased expression of NFKB1 protein] (PMID 17498959)
- indole-3-carbinol inhibits the reaction [Tetradecanoylphorbol Acetate results in increased activity of NFKB1 protein] (PMID 15811958)
- [Lipopolysaccharides co-treated with Tetradecanoylphorbol Acetate] results in increased expression of NFKB1 mRNA (PMID 9122163)
- lonafarnib inhibits the reaction [Tetradecanoylphorbol Acetate results in increased activity of NFKB1 protein] (PMID 15090542)
- magnolin affects the reaction [Tetradecanoylphorbol Acetate affects the localization of NFKB1 protein] (PMID 30919561)
- pregna-4,17-diene-3,16-dione inhibits the reaction [Tetradecanoylphorbol Acetate results in increased activity of NFKB1 protein] (PMID 15322087)
- pyrrolidine dithiocarbamic acid inhibits the reaction [Tetradecanoylphorbol Acetate results in increased activity of [NFKB1 protein binds to RELA protein]] (PMID 14527959)
- scoparone inhibits the reaction [Tetradecanoylphorbol Acetate affects the localization of NFKB1 protein] (PMID 16376386)
- Tetradecanoylphorbol Acetate inhibits the reaction [teriflunomide results in increased activity of [NFKB1 protein binds to RELA protein]] (PMID 9973483)
- Tetradecanoylphorbol Acetate results in increased activity of [NFKB1 protein binds to RELA protein] (PMID 14527959, 8573121)
- [Tetradecanoylphorbol Acetate results in increased phosphorylation of and results in increased degradation of NFKBIA protein] which results in increased localization of and results in increased activity of NFKB1 protein (PMID 20858459)
- zerumbone inhibits the reaction [Tetradecanoylphorbol Acetate results in increased activity of [NFKB1 protein binds to RELA protein]] (PMID 16007145)
- 2-(4-morpholinyl)-8-phenyl-4H-1-benzopyran-4-one inhibits the reaction [Tetradecanoylphorbol Acetate results in increased phosphorylation of NFKBIA protein] (PMID 25656647)
- 3,3',4,5'-tetrahydroxystilbene inhibits the reaction [Tetradecanoylphorbol Acetate results in increased phosphorylation of and results in increased degradation of NFKBIA protein] (PMID 20155627)
- 3,3',4,5'-tetrahydroxystilbene inhibits the reaction [Tetradecanoylphorbol Acetate results in increased phosphorylation of NFKBIA protein] (PMID 20584749)
- 5,3'-dihydroxy-3,6,7,8,4'-pentamethoxyflavone inhibits the reaction [Tetradecanoylphorbol Acetate results in increased degradation of NFKBIA protein] (PMID 20438634)
- Amiodarone inhibits the reaction [[Ionomycin co-treated with Tetradecanoylphorbol Acetate] results in increased degradation of NFKBIA protein] (PMID 25073960)
- antroquinonol inhibits the reaction [Tetradecanoylphorbol Acetate results in increased phosphorylation of NFKBIA protein] (PMID 25656647)
- [Arsenic Trioxide co-treated with Tetradecanoylphorbol Acetate] results in decreased degradation of NFKBIA protein (PMID 16174796)
- artenimol inhibits the reaction [Tetradecanoylphorbol Acetate results in increased degradation of NFKBIA protein] (PMID 20152819)
- benzyloxycarbonylleucyl-leucyl-leucine aldehyde inhibits the reaction [[Tetradecanoylphorbol Acetate co-treated with Ionomycin] results in increased degradation of NFKBIA protein] (PMID 15477007)
- [Calcimycin co-treated with Tetradecanoylphorbol Acetate] results in increased degradation of NFKBIA protein (PMID 21515303)
- capsiate analog inhibits the reaction [[Tetradecanoylphorbol Acetate co-treated with Plant Preparations] results in increased degradation of NFKBIA protein] (PMID 12115659)
- chrysin inhibits the reaction [[Calcimycin co-treated with Tetradecanoylphorbol Acetate] results in increased degradation of NFKBIA protein] (PMID 21515303)
- Clenbuterol inhibits the reaction [Tetradecanoylphorbol Acetate results in increased degradation of NFKBIA protein] (PMID 15502056)
- Curcumin inhibits the reaction [Tetradecanoylphorbol Acetate results in increased degradation of NFKBIA protein] (PMID 25540590)
- Cycloheximide promotes the reaction [Tetradecanoylphorbol Acetate results in decreased expression of NFKBIA protein] (PMID 15330761)
- Cycloheximide promotes the reaction [Tetradecanoylphorbol Acetate results in increased degradation of NFKBIA protein] (PMID 15330761)
- Dobutamine inhibits the reaction [Tetradecanoylphorbol Acetate results in increased degradation of NFKBIA protein] (PMID 15502056)
- eriodictyol inhibits the reaction [Tetradecanoylphorbol Acetate results in increased degradation of NFKBIA protein] (PMID 20438634)
- galangin inhibits the reaction [[Tetradecanoylphorbol Acetate co-treated with Calcimycin] results in increased degradation of NFKBIA protein] (PMID 23535185)
- [indirubin-3'-monoxime co-treated with Tetradecanoylphorbol Acetate co-treated with Lipopolysaccharides] results in decreased expression of NFKBIA mRNA (PMID 18958680)
- [Ionomycin co-treated with Tetradecanoylphorbol Acetate] results in increased degradation of NFKBIA protein (PMID 25073960)
- kaempferol inhibits the reaction [Tetradecanoylphorbol Acetate results in increased degradation of NFKBIA protein] (PMID 20438634)
- kahweol acetate inhibits the reaction [Tetradecanoylphorbol Acetate results in decreased expression of NFKBIA protein] (PMID 30590137)
- NFKBIA protein inhibits the reaction [Tetradecanoylphorbol Acetate results in increased expression of TNF mRNA] (PMID 10072544)
- NFKBIA protein inhibits the reaction [Tetradecanoylphorbol Acetate results in increased expression of TNF protein] (PMID 10072544)
- NFKBIA protein inhibits the reaction [Tetradecanoylphorbol Acetate results in increased expression of TNFRSF1B protein] (PMID 10072544)
- Oils, Volatile inhibits the reaction [[Tetradecanoylphorbol Acetate co-treated with Calcimycin] results in increased degradation of NFKBIA protein] (PMID 23941771)
- piperine inhibits the reaction [Tetradecanoylphorbol Acetate results in increased degradation of NFKBIA protein] (PMID 21354279)
- Plant Extracts inhibits the reaction [[Tetradecanoylphorbol Acetate co-treated with Calcimycin] results in increased degradation of NFKBIA protein] (PMID 19665545)
- Plant Oils inhibits the reaction [[Tetradecanoylphorbol Acetate co-treated with Calcimycin] results in increased degradation of NFKBIA protein] (PMID 23941771)
- platyconic acid inhibits the reaction [Tetradecanoylphorbol Acetate results in increased phosphorylation of and results in increased degradation of NFKBIA protein] (PMID 25590691)
- pyrrolidine dithiocarbamic acid inhibits the reaction [Tetradecanoylphorbol Acetate results in increased expression of NFKBIA mRNA] (PMID 9434740)
- Quercetin inhibits the reaction [[Tetradecanoylphorbol Acetate co-treated with Calcimycin] results in increased degradation of NFKBIA protein] (PMID 17588137)
- Quercetin inhibits the reaction [Tetradecanoylphorbol Acetate results in increased degradation of NFKBIA protein] (PMID 20438634)
- Resveratrol inhibits the reaction [[Tetradecanoylphorbol Acetate co-treated with Calcimycin] results in increased degradation of NFKBIA protein] (PMID 19416633)
- scoparone inhibits the reaction [Tetradecanoylphorbol Acetate results in increased phosphorylation of NFKBIA protein] (PMID 16376386)
- shogaol analog inhibits the reaction [Tetradecanoylphorbol Acetate results in increased phosphorylation of and results in increased expression of NFKBIA protein] (PMID 23899529)
- [Tetradecanoylphorbol Acetate co-treated with Calcimycin] inhibits the reaction [semaglutide inhibits the reaction [Lipopolysaccharides results in increased phosphorylation of NFKBIA protein]] (PMID 36075570)
- [Tetradecanoylphorbol Acetate co-treated with Calcimycin] results in increased degradation of NFKBIA protein (PMID 17588137, 19416633, 19665545)
- [Tetradecanoylphorbol Acetate co-treated with Ionomycin] results in increased degradation of NFKBIA protein (PMID 15477007)
- [Tetradecanoylphorbol Acetate co-treated with Plant Preparations] results in increased degradation of NFKBIA protein (PMID 12115659)
- Tetradecanoylphorbol Acetate promotes the reaction [Cycloheximide results in decreased expression of NFKBIA protein] (PMID 15330761)
- Tetradecanoylphorbol Acetate promotes the reaction [Cycloheximide results in increased degradation of NFKBIA protein] (PMID 15330761)
- Tetradecanoylphorbol Acetate results in increased degradation of and results in increased phosphorylation of NFKBIA protein (PMID 25540590)
- [Tetradecanoylphorbol Acetate results in increased degradation of NFKBIA protein] which results in increased activity of and results in increased localization of RELA protein (PMID 17767925)
- Tetradecanoylphorbol Acetate results in increased phosphorylation of and results in increased degradation of NFKBIA protein (PMID 20155627, 20858459, 25590691)
- [Tetradecanoylphorbol Acetate results in increased phosphorylation of and results in increased degradation of NFKBIA protein] which results in increased localization of and results in increased activity of RELA protein (PMID 20858459)
- Tetradecanoylphorbol Acetate results in increased phosphorylation of and results in increased expression of NFKBIA protein (PMID 23899529)
- withaferin A inhibits the reaction [Tetradecanoylphorbol Acetate results in increased degradation of NFKBIA protein] (PMID 20438634)
- [Zinc co-treated with Tetradecanoylphorbol Acetate] affects the expression of NFKBIL1 mRNA (PMID 16979875)
- [Tetradecanoylphorbol Acetate co-treated with Calcimycin] inhibits the reaction [Cyclosporine results in increased expression of NGF protein] (PMID 24244623)
- [Tetradecanoylphorbol Acetate co-treated with Calcimycin] results in decreased expression of NGF protein (PMID 24244623)
- pyrrolidine dithiocarbamic acid inhibits the reaction [[Tetradecanoylphorbol Acetate co-treated with Ionomycin] results in decreased expression of NKG7 mRNA] (PMID 15477007)
- [Tetradecanoylphorbol Acetate co-treated with Ionomycin] results in decreased expression of NKG7 mRNA (PMID 15477007)
- [bathocuproine sulfonate co-treated with pyrrolidine dithiocarbamic acid] inhibits the reaction [[Tetradecanoylphorbol Acetate co-treated with Ionomycin] results in increased expression of NMI mRNA] (PMID 15477007)
- [Tetradecanoylphorbol Acetate co-treated with Ionomycin] results in increased expression of NMI mRNA (PMID 15477007)
- Catechin analog inhibits the reaction [Tetradecanoylphorbol Acetate results in increased expression of NOS2 protein] (PMID 26187476)
- [epigallocatechin gallate co-treated with gallocatechol co-treated with epicatechin gallate co-treated with Catechin analog] inhibits the reaction [Tetradecanoylphorbol Acetate results in increased expression of NOS2 protein] (PMID 26187476)
- Peptides inhibits the reaction [Tetradecanoylphorbol Acetate results in increased expression of NOS2 mRNA] (PMID 20004183)
- Peptides inhibits the reaction [Tetradecanoylphorbol Acetate results in increased expression of NOS2 protein] (PMID 20004183)
- Plant Extracts inhibits the reaction [Tetradecanoylphorbol Acetate results in increased expression of NOS2 mRNA] (PMID 20559769)
- Plant Extracts promotes the reaction [Tamoxifen inhibits the reaction [Tetradecanoylphorbol Acetate results in increased expression of NOS2 mRNA]] (PMID 20559769)
- pyrazolanthrone inhibits the reaction [Tetradecanoylphorbol Acetate results in increased expression of NOS2 protein] (PMID 20004183)
- SB 203580 inhibits the reaction [Tetradecanoylphorbol Acetate results in increased expression of NOS2 protein] (PMID 20004183)
- shogaol analog inhibits the reaction [Tetradecanoylphorbol Acetate results in increased expression of NOS2 protein] (PMID 23899529)
- Tamoxifen inhibits the reaction [Tetradecanoylphorbol Acetate results in increased expression of NOS2 mRNA] (PMID 20559769)
- U 0126 inhibits the reaction [Tetradecanoylphorbol Acetate results in increased expression of NOS2 protein] (PMID 20004183)
- pyrrolidine dithiocarbamic acid inhibits the reaction [[Tetradecanoylphorbol Acetate co-treated with Ionomycin] results in decreased expression of NOTCH3 mRNA] (PMID 15477007)
- [Tetradecanoylphorbol Acetate co-treated with Ionomycin] results in decreased expression of NOTCH3 mRNA (PMID 15477007)
- NOXO1 protein affects the reaction [Tetradecanoylphorbol Acetate results in increased expression of SOD2 protein] (PMID 21705328)
- [Dibutyl Phthalate co-treated with Tetradecanoylphorbol Acetate] results in decreased expression of NPLOC4 protein (PMID 30218697)
- 2-tert-butylhydroquinone promotes the reaction [Tetradecanoylphorbol Acetate results in increased expression of NQO1 mRNA] (PMID 24632381)
- Arsenicals promotes the reaction [Tetradecanoylphorbol Acetate results in increased expression of NQO1 mRNA] (PMID 24632381)
- [Zinc co-treated with Tetradecanoylphorbol Acetate] affects the expression of NQO1 mRNA (PMID 16979875)
- [Zinc co-treated with Tetradecanoylphorbol Acetate] affects the expression of NQO2 mRNA (PMID 16979875)
- [Fluticasone co-treated with Tetradecanoylphorbol Acetate] affects the localization of NR3C1 protein (PMID 15860753)
- Salmeterol Xinafoate promotes the reaction [[Fluticasone co-treated with Tetradecanoylphorbol Acetate] affects the localization of NR3C1 protein] (PMID 15860753)
- [Zinc co-treated with Tetradecanoylphorbol Acetate] affects the expression of NR4A1 mRNA (PMID 16979875)
- [Zinc co-treated with Tetradecanoylphorbol Acetate] affects the expression of NR4A2 mRNA (PMID 16979875)
- [bathocuproine sulfonate co-treated with pyrrolidine dithiocarbamic acid] inhibits the reaction [[Tetradecanoylphorbol Acetate co-treated with Ionomycin] results in increased expression of NR4A3 mRNA] (PMID 15477007)
- [Tetradecanoylphorbol Acetate co-treated with Ionomycin] results in increased expression of NR4A3 mRNA (PMID 15477007)
- [Zinc co-treated with Tetradecanoylphorbol Acetate] affects the expression of NR4A3 mRNA (PMID 16979875)
- 2-(1-(3-dimethylaminopropyl)-5-methoxyindol-3-yl)-3-(1H-indol-3-yl)maleimide inhibits the reaction [Tetradecanoylphorbol Acetate results in decreased activity of NTS protein] (PMID 18313772)
- bisindolylmaleimide I inhibits the reaction [Tetradecanoylphorbol Acetate results in decreased activity of NTS protein] (PMID 18313772)
- Go 6976 inhibits the reaction [Tetradecanoylphorbol Acetate results in decreased activity of NTS protein] (PMID 18313772)
- Okadaic Acid promotes the reaction [Tetradecanoylphorbol Acetate results in decreased activity of NTS protein] (PMID 18313772)
- Staurosporine inhibits the reaction [Tetradecanoylphorbol Acetate results in decreased activity of NTS protein] (PMID 18313772)
- Sucrose promotes the reaction [Tetradecanoylphorbol Acetate results in decreased activity of NTS protein] (PMID 18313772)
- Tetradecanoylphorbol Acetate inhibits the reaction [2-(1-(3-dimethylaminopropyl)-5-methoxyindol-3-yl)-3-(1H-indol-3-yl)maleimide results in increased activity of NTS protein] (PMID 18313772)
- Tetradecanoylphorbol Acetate inhibits the reaction [Go 6976 results in increased activity of NTS protein] (PMID 18313772)
- Tetradecanoylphorbol Acetate inhibits the reaction [NTS protein results in increased chemical synthesis of Inositol Phosphates] (PMID 18313772)
- Tetradecanoylphorbol Acetate inhibits the reaction [Ro 31-8220 results in increased activity of NTS protein] (PMID 18313772)
- Tetradecanoylphorbol Acetate inhibits the reaction [Staurosporine results in increased activity of NTS protein] (PMID 18313772)
- pyridaben inhibits the reaction [Tetradecanoylphorbol Acetate results in increased expression of ODC1 mRNA] (PMID 9834970)
- Rotenone inhibits the reaction [Tetradecanoylphorbol Acetate results in increased activity of ODC1 protein] (PMID 9834970)
- yakuchinone-A inhibits the reaction [Tetradecanoylphorbol Acetate results in increased activity of ODC1 protein] (PMID 10517978)
- yakuchinone B inhibits the reaction [Tetradecanoylphorbol Acetate results in increased activity of ODC1 protein] (PMID 10517978)
- Curcumin inhibits the reaction [Tetradecanoylphorbol Acetate results in increased expression of OLR1 mRNA] (PMID 23386263)
- demethoxycurcumin inhibits the reaction [Tetradecanoylphorbol Acetate results in increased expression of OLR1 mRNA] (PMID 23386263)
- Sulfasalazine inhibits the reaction [Tetradecanoylphorbol Acetate results in increased expression of OPRM1 mRNA] (PMID 11901219)
- 3-aminobenzamide inhibits the reaction [Tetradecanoylphorbol Acetate results in increased activity of PARP1 protein] (PMID 2120135, 2126186)
- Butylated Hydroxytoluene inhibits the reaction [Tetradecanoylphorbol Acetate results in increased activity of PARP1 protein] (PMID 2126186)
- [Glucose deficiency co-treated with Tetradecanoylphorbol Acetate] results in increased cleavage of PARP1 protein (PMID 17309078)
- Indomethacin inhibits the reaction [Tetradecanoylphorbol Acetate results in increased activity of PARP1 protein] (PMID 2126186)
